imidazole
Homo sapiens, Comparative Toxicogenomics Database, MeSH C029899

Imidazole results in decreased activity of protein:
- ENPP7 (PMID 12885774)
- SDR16C5 (PMID 18926804)

Imidazole analog results in decreased activity of protein:
- CAT (PMID 23696008)

Imidazole results in increased expression of protein:
- IL6 (PMID 29953848)

Interactions in context:
- imidazole promotes the reaction [Isoproterenol results in increased activity of ADRB2 protein] (PMID 17196553)
- imidazole results in increased expression of and results in increased secretion of IL1B protein (PMID 29953848)

Effects on cell and tissue processes:
- imidazole analog results in increased apoptotic process, in Liver, Cell Line, Tumor (PMID 23696008)
- imidazole analog results in decreased cell growth, in Liver, Cell Line, Tumor (PMID 23696008)
- imidazole inhibits the reaction [Tetradecanoylphorbol Acetate results in increased reactive oxygen species biosynthetic process], in Endothelial Cells (PMID 10865939)
- imidazole analog results in decreased superoxide dismutase activity, in Liver, Cell Line, Tumor (PMID 23696008)
